Galactose metabolism in Escherichia coli (strain ATCC 8739 / DSM 1576 / NBRC 3972 / NCIMB 8545 / WDCM 00012 / Crooks)

Class: Carbohydrate metabolism

Member: Galactokinase, gene galK (EcolC_2905), UniProt B1IXX9, EC 2.7.1.6
  alpha-D-galactose + ATP = alpha-D-galactose 1-phosphate + ADP + H(+) [RHEA:13553]
  Location: Cytoplasm
  Function: Catalyzes the transfer of the gamma-phosphate of ATP to D-galactose to form alpha-D-galactose-1-phosphate (Gal-1-P).
  Evidence for the pathway: by sequence model
